# MFS transporter, APGE family, 1-arseno-3-phosphoglycerate exporter
KEGG ortholog K25223
Symbol: arsJ

Functional classification
KEGG Orthology (KO) > Brite Hierarchies > Protein families: signaling and cellular processes > Transporters
Transporters > Major facilitator superfamily (MFS) > Phosphate and organophosphate transporters > 1-Arseno-3-phosphoglycerate exporter (APGE) family

Cross-references
COG: COG2814
TC: 2.A.1.83

References
Chen J et al. Synergistic interaction of glyceraldehydes-3-phosphate dehydrogenase and ArsJ, a novel organoarsenical efflux permease, confers arsenate resistance. Mol Microbiol 100:945-53 (2016) doi:10.1111/mmi.13371
Wu S et al. Signature Arsenic Detoxification Pathways in Halomonas sp. Strain GFAJ-1. mBio 9:e00515-18 (2018) doi:10.1128/mBio.00515-18
